SARS-CoV Infections

Organism: Homo sapiens
Source: Reactome R-HSA-9679506

Coronaviruses (CoVs) are large, enveloped, positive strand RNA viruses that can be classified into four genera: alpha, beta, delta, and gamma. Coronaviruses are ecologically diverse, infecting animals including camels, cattle, cats, and bats, with the greatest variety seen in bats, suggesting that bats are the reservoirs for many of these viruses. Rarely, A and B lineage beta coronaviruses of non-human origin can infect people and then spread directly between people. Four human coronaviruses (HCoVs), HCoV 229E, NL63, OC43, and HKU1, are endemic globally and account for 10% to 30% of upper respiratory tract infections in adults, typically presenting as common colds (van der Hoek 2007). However, in the 21st century, three highly pathogenic HCoVs - severe acute respiratory syndrome coronavirus (SARS-CoV-1) in 2003, Middle East Respiratory Syndrome coronavirus (MERS CoV) in 2012, and SARS-CoV-2 in 2019 - emerged from animal reservoirs to cause global epidemics with alarming morbidity and mortality (De Wit et al. 2016; Fung & Liu 2019; Marra et al. 2003; Paules et al. 2020).
During the 2003 outbreak of SARS-CoV-1, 8,098 people worldwide became sick. Of these, 774 died. In the United States, only eight people had laboratory evidence of SARS-CoV-1 infection. All of these people had traveled to other parts of the world where the disease was spreading. Community spread was not observed in the United States (De Wit et al. 2016; WHO - SARS). A second human coronavirus, MERS-CoV, first observed in 2012, has been identified in 2,494 patients with respiratory distress of whom 858 have died. Human-to-human transmission of the virus appears to be limited (De Wit et al. 2016; WHO – MERS).
In December 2019, yet another pathogenic HCoV, 2019 novel coronavirus (2019 nCoV), was recognized, initially in Wuhan, China. The World Health Organization has named the disease caused by the 2019 novel coronavirus COronaVIrus Disease 2019, or COVID-19. The disease has also been referred to as 2019 novel coronavirus or 2019 nCoV.
SARS-CoV-1 and SARS-CoV-2 viral infection pathways are annotated in this section, as are drugs that potentially modulate the infection processes. Many of the steps of SARS-CoV-1 infection have been characterized experimentally in the past 15 years (Fung & Liu 2019; Masters 2006), and this experimental work has allowed the annotation here of the infection process and interactions with host proteins in molecular detail. Less comparable data is yet available for SARS-CoV-2 infection, but the similarity in the genomes and predicted proteomes of the two viruses allows the inference of a detailed infection pathway for SARS-CoV-2 that has been manually annotated as well with experimental results published in the first half of 2020.
Evidence (PubMed): 27344959, 16877062, 27384577, 32007145, 31971553, 12730501

Parent pathway: Viral Infection Pathways
Contains the pathways:
- Potential therapeutics for SARS
- SARS-CoV-2 Infection
- SARS-CoV-1 Infection

Participating genes (sub-pathways included) (515): 10090, 11236, 11237, 11320, 11325, 11331, 47205819, 4960, 6591, 6771, 6779, 6786, 6881, 6972, 7335, 7462, 7637, 7999, 8338, 8339, 8340, 8371, 8713, 9093, 9132, 9704, 9758, AAAS, ACE2, AGRN, AKT1, AKT2, AKT3, ANO1, ANO10, ANO2, ANO3, ANO4, ANO5, ANO6, ANO7, ANO8, ANO9, AP2A1, AP2A2, AP2B1, AP2M1, AP2S1, ARID4A, ARID4B, ATG14, ATP1A1, ATP1A2, ATP1A3, ATP1A4, ATP1B1, ATP1B2, ATP1B3, B2M, BCL2L1, BECN1, BLNK, BRD4, BRMS1, BST2, BTK, CANX, CASP1, CAV1, CD79A, CD79B, CHD3, CHD4, CHMP2A, CHMP2B, CHMP3, CHMP4A, CHMP4B, CHMP4C, CHMP6, CHMP7, CHUK, CNBP, COMT, CRB3, CRBN, CREBBP, CSNK1A1, CTSL, CUL3, CYSLTR1, DAD1, DDOST, DDX20, DDX5, EDEM2, EEF1A1, ENST00000410687, ENST00000410707, EP300, FAU, FKBP1A, FKBP4, FNTA, FNTB, FURIN, FUT8, FXYD1, FXYD2, FXYD3, FXYD4, FXYD6, FXYD7, G3BP1, G3BP2, GALNT1, GANAB, GATAD2A, GATAD2B, GEMIN2, GEMIN4, GEMIN5, GEMIN6, GEMIN7, GEMIN8, GJA1, GOLGA7, GPC1, GPC2, GPC3, GPC4, GPC5, GPC6, GRB2, GSK3A, GSK3B, HAVCR1, HDAC1, HDAC2, HLA-A, HLA-B, HLA-C, HLA-E, HLA-F, HLA-G, HLA-H, HMG20B, HNRNPA1, HSP90AA1, HSP90AB1, HSPG2, IFIH1, IFNA1, IFNA10, IFNA14, IFNA16, IFNA17, IFNA2, IFNA21, IFNA4, IFNA5, IFNA6, IFNA7, IFNA8, IFNAR1, IFNAR2, IFNB1, IFNGR1, IFNGR2, IGHD, IGHM, IGHV, IGHV1-2, IGHV1-46, IGHV1-69, IGHV2-5, IGHV2-70, IGHV3-11, IGHV3-13, IGHV3-23, IGHV3-30, IGHV3-33, IGHV3-48, IGHV3-53, IGHV3-7, IGHV3-9, IGHV4-34, IGHV4-39, IGHV4-59, IGHV7-81, IGKC, IGKV1-12, IGKV1-16, IGKV1-17, IGKV1-5, IGKV1D-12, IGKV1D-16, IGKV1D-33, IGKV1D-39, IGKV2-29, IGKV2-30, IGKV2D-28, IGKV2D-30, IGKV2D-40, IGKV3-11, IGKV3-15, IGKV3-20, IGKV3D-20, IGKV4-1, IGKV5-2, IGLC1, IGLC2, IGLC3, IGLC6, IGLC7, IGLV, IGLV1-40, IGLV1-44, IGLV1-47, IGLV1-51, IGLV2-11, IGLV2-14, IGLV2-23, IGLV2-8, IGLV3-1, IGLV3-19, IGLV3-21, IGLV3-25, IGLV3-27, IGLV6-57, IGLV7-43, IKBKB, IKBKE, IKBKG, IL17A, IL17F, IL17RA, IL17RC, IL1R1, IL6R, IMPDH1, IMPDH2, IRAK1, IRAK2, IRF3, IRF7, ISCU, ISG15, ITCH, ITGA4, ITGB1, JAK1, JAK2, JAK3, KDM1A, KEAP1, KPNA2, KPNB1, LARP1, MAGT1, MAN1B1, MAN2A1, MAP1LC3B, MAP3K7, MASP1, MASP2, MAVS, MBD3, MBL2, MGAT1, MGAT2, MGAT4A, MGAT4B, MGAT4C, MGAT5, MOGS, MTA1, MTA2, MTA3, NCK1, NDC1, NFE2L2, NFKB1, NFKBIA, NLRP12, NLRP3, NMI, NOD1, NOD2, NPIPB3, NPM1, NR3C1, NRP1, NUP107, NUP133, NUP153, NUP155, NUP160, NUP188, NUP205, NUP210, NUP214, NUP35, NUP37, NUP42, NUP43, NUP50, NUP54, NUP58, NUP62, NUP85, NUP88, NUP93, NUP98, OST4, OSTC, PALS1, PARP10, PARP14, PARP16, PARP4, PARP6, PARP8, PARP9, PATJ, PCBP2, PDCD1, PDPK1, PHF21A, PIK3C3, PIK3R4, PKLR, PLCG2, POM121, POM121C, PPIA, PPIB, PPIG, PPIH, PRKCSH, PRMT1, PSMC6, PTGES3, PTPN11, PTPN6, PYCARD, RAE1, RANBP2, RB1, RBBP4, RBBP7, RBX1, RCAN3, RCOR1, RELA, REST, RIGI, RIPK1, RIPK2, RIPK3, RNF135, ROCK1, ROCK2, RPN1, RPN2, RPS10, RPS11, RPS12, RPS13, RPS14, RPS15, RPS15A, RPS16, RPS17, RPS18, RPS19, RPS2, RPS20, RPS21, RPS23, RPS24, RPS25, RPS26, RPS27, RPS27A, RPS27L, RPS28, RPS29, RPS3, RPS3A, RPS4X, RPS4Y1, RPS4Y2, RPS5, RPS6, RPS7, RPS8, RPS9, RPSA, RUNX1, S1PR1, SAP18, SAP30, SAP30L, SAR1B, SDC1, SDC2, SDC3, SDC4, SEC13, SEC23A, SEC24A, SEC24B, SEC24C, SEC24D, SEH1L, SERPINE1, SFN, SFTPD, SH3KBP1, SIGMAR1, SIKE1, SMAD3, SMAD4, SMN1, SNRPB, SNRPD1, SNRPD2, SNRPD3, SNRPE, SNRPF, SNRPG, SOS1, SP1, SRPK1, SRPK2, ST3GAL1, ST3GAL2, ST3GAL3, ST3GAL4, ST6GAL1, ST6GALNAC2, ST6GALNAC3, ST6GALNAC4, STAT1, STAT2, STING1, STT3A, STT3B, SUDS3, SUMO1, SYK, TAB1, TAB2, TAB3, TBK1, TJP1, TKFC, TLR1, TLR2, TLR7, TLR8, TLR9, TMEM258, TMPRSS2, TOMM70, TPR, TRAF3, TRAF6, TRIM25, TRIM4, TUBB, TUFM, TUSC3, TYK2, UBA52, UBB, UBC, UBE2I, UBE2N, UBE2V1, UVRAG, V00590, VAV1, VCP, VEGFA, VHL, VPS11, VPS16, VPS18, VPS33A, VPS33B, VPS39, VPS41, VPS45, X03205, X04293, X59360, X59361, X59362, YWHAB, YWHAE, YWHAG, YWHAH, YWHAQ, YWHAZ, ZBP1, ZCRB1, ZDHHC11, ZDHHC2, ZDHHC20, ZDHHC3, ZDHHC5, ZDHHC8, ZDHHC9
Hepatitis C Virus genes: NS5B
Severe acute respiratory syndrome coronavirus 2 genes: 3a, 6, 7a, 8, 9b, E, M, MN908947.3, N, ORF1ab, S, rep
Severe acute respiratory syndrome-related coronavirus genes: 1a, 3a, 3b, 6, 7a, 8b, 9b, E, M, N, NC_004718.3, S, rep